ACAA1: pathway-derived functional interactions
Reactome functional interaction network. Organism: Homo sapiens.

- ACAA1 is acted on by [catalysis] TYSND1.
- ACAA1 is acted on by [expression control] PPARG.
- ACAA1 is functionally linked, without direction, to [same complex, shared input] PEX10, PEX12, PEX13, PEX14, PEX2, PEX5, PEX7.